Pathway figure: Unsaturated fatty acid biosynthetic pathway of E
Paper: Functions of the Clostridium acetobutylicium FabF and FabZ proteins in unsaturated fatty acid biosynthesis. Lei Zhu, et al. BMC Microbiol. 2009;9:119-119. PMC2700279, F1

Caption: Unsaturated fatty acid biosynthetic pathway of E. coli.
